Organism: Homo sapiens
Source: CellChatDB, pathway

Members (16):
GRIA1, GRIA2, GRIA3, GRIA4, GRID2, GRIK1, GRIK2, GRIK3, GRM1, GRM2, GRM3, GRM4, GRM5, GRM6, GRM7, GRM8

Category: Glutamate